Organism: Desulfitobacterium hafniense (strain Y51)

Sub-pathway: deamido-NAD(+) from nicotinate D-ribonucleotide
Step 1 of 1: Probable nicotinate-nucleotide adenylyltransferase, gene nadD (DSY3161), UniProt Q24SP2, EC 2.7.7.18
  nicotinate beta-D-ribonucleotide + ATP + H(+) = deamido-NAD(+) + diphosphate [RHEA:22860]
  Function: Catalyzes the reversible adenylation of nicotinate mononucleotide (NaMN) to nicotinic acid adenine dinucleotide (NaAD).
  Evidence for the pathway: by sequence model

Pathway: NAD(+) biosynthesis (cofactor biosynthesis) in Desulfitobacterium hafniense (strain Y51).
